Prazosin
Sus scrofa, Comparative Toxicogenomics Database, MeSH D011224

Effects on cell and tissue processes:
- Prazosin inhibits the reaction [[NPY protein co-treated with Norepinephrine] results in increased vasoconstriction], in Mesenteric Arteries (PMID 10336522)
- Prazosin inhibits the reaction [NPY protein results in increased vasoconstriction], in Mesenteric Arteries (PMID 10336522)
